PTDSS1 (Homo sapiens): relations recorded in KEGG
Pathway Commons derived these pairs by rule from the database's reactions. Any PMIDs belong to those reactions, and may not test the pair.

PTDSS1 catalyses a step that follows the step catalysed by SRR.
PTDSS1 catalyses a step that precedes the step catalysed by CHDH [PMID 19014349, 23906661]; LRAT [PMID 1503811, 14596594, 15474300]; SARS1; SARS2; SDS [PMID 2674117]; SRR.